ZNF224 (zinc finger protein 224)
Signalling relations curated in SPIKE. Organism: Homo sapiens.

- Upstream: MYC inhibits (-) ZNF224 by transcription regulation. MYC putative target genes [Zeller 2006, PMID 17093053]